# GPR37L1
Class: G protein-coupled receptor
Family: Class A Orphans with emerging pharmacology
Genes: human GPR37L1; mouse Gpr37l1; rat Gpr37l1

Ligands:
- Endogenous: prosaptide [PSAP] (agonist; pEC50 8.3; human; PMID 23690594)